Curated chemical-gene interactions, Comparative Toxicogenomics Database
Organism: Canis lupus familiaris

The compound results in increased activity of protein:
- NR1I2 (PMID 27732639)

Interactions in context:
- [the compound results in decreased activity of SLC22A6 protein] which results in decreased uptake of Indican (PMID 36243147)

Compound: Omeprazole (MeSH D009853)
